# SCO3201 regulon

Organism: Streptomyces coelicolor A3(2)
Source: Abasy Atlas

Activated targets (1):
- SCO6266, ScbA protein: strong evidence

Repressed targets (3):
- SCO6265, gamma-butyrolactone binding protein: weak evidence
- SCO3201: strong evidence
- SCO6280, regulatory protein: weak evidence
